EC 3.2.1.104: steryl-beta-glucosidase

Class: Hydrolases (EC 3.-.-.-) > Glycosylases (EC 3.2.-.-) > Glycosidases, i.e. enzymes hydrolyzing O- and S-glycosyl compounds (EC 3.2.1.-)
Reaction catalysed:
- cholesteryl 3-beta-D-glucoside + H2O = cholesterol + D-glucose
Rhea reactions: cholesteryl 3-beta-D-glucoside + H2O = cholesterol + D-glucose (RHEA:11956); sitosteryl 3-beta-D-glucoside + H2O = sitosterol + D-glucose (RHEA:62020)
Comments:
- Acts on glucosides of cholesterol and sitosterol, but not on some related sterols such as coprostanol.
